# all-trans-Dehydroretinal <=> 11-cis-Dehydroretinal
KEGG reaction R05043

Equation:
all-trans-Dehydroretinal <=> 11-cis-Dehydroretinal

Compounds:
- all-trans-Dehydroretinal (C05918, C20H26O)
- 11-cis-Dehydroretinal (C05919, C20H26O)

Substrate-product pairs:
- all-trans-Dehydroretinal / 11-cis-Dehydroretinal (RC00650)
